Pathway: UMP biosynthesis via salvage pathway
Organism: Acholeplasma laidlawii (strain PG-8A)

Class: Pyrimidine metabolism

Sub-pathway: UMP from uracil
Step 1 of 1: Uracil phosphoribosyltransferase, gene upp (ACL_0206), UniProt A9NEQ2, EC 2.4.2.9
  UMP + diphosphate = 5-phospho-alpha-D-ribose 1-diphosphate + uracil [RHEA:13017]
  Cofactors: Mg(2+)
  Regulation: Allosterically activated by GTP.
  Function: Catalyzes the conversion of uracil and 5-phospho-alpha-D-ribose 1-diphosphate (PRPP) to UMP and diphosphate.
  Evidence for the pathway: by sequence model
